A lipid-related gene of Mus musculus (LIPID MAPS Proteome Database).

EC Number: 2.4.1.149
Catalytic Activity: UDP-N-acetyl-D-glucosamine + beta-D- galactosyl-(1->4)-N-acetyl-D-glucosaminyl-R = UDP + N-acetyl-beta- D-glucosaminyl-(1->3)-beta-D-galactosyl-(1->4)-N-acetyl-D- glucosaminyl-R.
Function: Can initiate the synthesis or the elongation of the linear poly-N-acetyllactosaminoglycans. Involved in alpha- dystroglycan (DAG1) glycosylation (By similarity). {ECO:0000250}.
Pathway: Protein modification; protein glycosylation.
Similarity: Belongs to the glycosyltransferase 49 family. {ECO:0000305}.
Subcellular Location: Golgi apparatus membrane {ECO:0000250}; Single-pass type II membrane protein {ECO:0000250}.
KEGG pathways: Glycosaminoglycan biosynthesis - keratan sulfate; Glycosphingolipid biosynthesis - lacto and neolacto series; Metabolic pathways
Reactome pathways: Keratan sulfate biosynthesis
GO function: N-acetyllactosaminide beta-1,3-N-acetylglucosaminyltransferase activity (IEA)
GO process: axon guidance (IMP); poly-N-acetyllactosamine biosynthetic process (IEA); protein glycosylation (IMP)
GO component: extracellular vesicular exosome (IEA); Golgi apparatus (IEA); integral component of membrane (IEA)
Domains: N-acetyllactosaminide beta-1,3-N-acetylglucosaminyltransferase

Together, these records describe B3gnt1, UDP-GlcNAc:betaGal beta-1,3-N-acetylglucosaminyltransferase 1 (Mus musculus).